The Dimeric Melamine-substituted 3,7-Diazabicyclo[3.3.1]Nonane H+/Cl- Co-transporter (DMDN-C) Family (TC 2.B.102)

Transporter Classification Database family. Class 2: Electrochemical Potential-driven Transporters; subclass 2.B: Nonribosomally synthesized porters.

The Dimeric Melamine-substituted 3,7-Diazabicyclo[3.3.1]Nonane H+/Cl- Co-transporter (DMDN-C) Family

A dimeric melamine-substituted 3,7-diazabicyclo[3.3.1]nonane (5) H+/Cl co-transporter has been described (Shinde and Talukdar 2017).The crystal structure of 5 showed that two of the bispidine units are protonated. Ion transport studies using the HPTS assay in the presence of the proton transporter FCCP indicated that 5 preferentially transports H+ over OH ions. The transport study in the presence of valinomycin (K+ transporter) as well as the dependence of ion transport rates on the nature of extravesicular anions confirmed cooperative H+/Cl symport. Chloride transport was further confirmed using a lucigenin dye and a Cl ion-selective electrode. Cl efflux was maximal at pH 7.0, but decreased at a higher pH of 8.0 and a lower pH of 5.8. This pH dependence of chloride efflux was due to the protonation of the triazine ring N-atom at pH 7, which enhances chloride binding. Further lowering of pH resulted in the protonation of the other nitrogen atoms of the ring. This results in strong repulsion and loss of the dimeric anion-binding conformation (Kumar and Madhavan 2023).

Enhanced chloride transport by bis-melamine derivative 5 at pH 7.